Cell Envelope Biosynthesis in Escherichia coli ETEC H10407
Subsystem of iETEC_1333, a genome-scale metabolic model of Escherichia coli ETEC H10407. It holds 132 reactions and 49 genes.

1. 3-oxoacyl-[acyl-carrier-protein] reductase (n-C4:0) (3OAR40), EC 1.1.1.100
   Acetoacetyl-ACP + H+ + Nicotinamide adenine dinucleotide phosphate - reduced <-> (3R)-3-Hydroxyacyl-[acyl-carrier protein] + Nicotinamide adenine dinucleotide phosphate  (cytosol)
   Genes: ETEC_1158
   MetaNetX MNXR94950

2. 3-hydroxyacyl-[acyl-carrier-protein] dehydratase (n-C4:0) (3HAD40), EC 4.2.1.58
   (3R)-3-Hydroxyacyl-[acyl-carrier protein] -> But-2-enoyl-[acyl-carrier protein] + H2O  (cytosol)
   Genes: ETEC_1024 or ETEC_0175
   MetaNetX MNXR94885

3. Enoyl-[acyl-carrier-protein] reductase (NADH) (n-C4:0) (EAR40x), EC 2.3.1.-
   But-2-enoyl-[acyl-carrier protein] + H+ + Nicotinamide adenine dinucleotide - reduced -> Butyryl-ACP (n-C4:0ACP) + Nicotinamide adenine dinucleotide  (cytosol)
   Genes: ETEC_1392
   MetaNetX MNXR97863

4. 3-oxoacyl-[acyl-carrier-protein] synthase (n-C6:0) (3OAS60), EC 2.3.1.86
   Butyryl-ACP (n-C4:0ACP) + H+ + Malonyl-[acyl-carrier protein] -> 3-Oxohexanoyl-[acyl-carrier protein] + Acyl carrier protein + CO2  (cytosol)
   Genes: ETEC_1160 or ETEC_2459
   MetaNetX MNXR94963

5. 3-oxoacyl-[acyl-carrier-protein] reductase (n-C6:0) (3OAR60), EC 2.3.1.86, 2.3.1.-, 2.3.1.85, 1.1.1.100
   3-Oxohexanoyl-[acyl-carrier protein] + H+ + Nicotinamide adenine dinucleotide phosphate - reduced <-> (R)-3-Hydroxyhexanoyl-[acyl-carrier protein] + Nicotinamide adenine dinucleotide phosphate  (cytosol)
   Genes: ETEC_1158
   KEGG R04953; MetaNetX MNXR94952

6. 3-hydroxyacyl-[acyl-carrier-protein] dehydratase (n-C6:0) (3HAD60), EC 2.3.1.85, 4.2.1.58, 2.3.1.86, 4.2.1.59, 2.3.1.-
   (R)-3-Hydroxyhexanoyl-[acyl-carrier protein] -> H2O + Trans-Hex-2-enoyl-[acyl-carrier protein]  (cytosol)
   Genes: ETEC_1024 or ETEC_0175
   KEGG R04954; MetaNetX MNXR94887

7. Enoyl-[acyl-carrier-protein] reductase (NADH) (n-C6:0) (EAR60x), EC 2.3.1.-
   H+ + Nicotinamide adenine dinucleotide - reduced + Trans-Hex-2-enoyl-[acyl-carrier protein] -> Hexanoyl-ACP (n-C6:0ACP) + Nicotinamide adenine dinucleotide  (cytosol)
   Genes: ETEC_1392
   MetaNetX MNXR97865

8. 3-oxoacyl-[acyl-carrier-protein] synthase (n-C8:0) (3OAS80), EC 2.3.1.86
   H+ + Hexanoyl-ACP (n-C6:0ACP) + Malonyl-[acyl-carrier protein] -> 3-Oxooctanoyl-[acyl-carrier protein] + Acyl carrier protein + CO2  (cytosol)
   Genes: ETEC_2459 or ETEC_1160
   MetaNetX MNXR94964

9. 3-oxoacyl-[acyl-carrier-protein] reductase (n-C8:0) (3OAR80), EC 2.3.1.86, 2.3.1.-, 2.3.1.85, 1.1.1.100
   3-Oxooctanoyl-[acyl-carrier protein] + H+ + Nicotinamide adenine dinucleotide phosphate - reduced <-> (R)-3-Hydroxyoctanoyl-[acyl-carrier protein] + Nicotinamide adenine dinucleotide phosphate  (cytosol)
   Genes: ETEC_1158
   KEGG R04536; MetaNetX MNXR94953

10. 3-hydroxyacyl-[acyl-carrier-protein] dehydratase (n-C8:0) (3HAD80), EC 2.3.1.85, 4.2.1.58, 2.3.1.86, 4.2.1.61, 4.2.1.59, 2.3.1.-
   (R)-3-Hydroxyoctanoyl-[acyl-carrier protein] -> H2O + Trans-Oct-2-enoyl-[acyl-carrier protein]  (cytosol)
   Genes: ETEC_1024 or ETEC_0175
   KEGG R04537; MetaNetX MNXR94888

11. Enoyl-[acyl-carrier-protein] reductase (NADH) (n-C8:0) (EAR80x), EC 2.3.1.-
   H+ + Nicotinamide adenine dinucleotide - reduced + Trans-Oct-2-enoyl-[acyl-carrier protein] -> Nicotinamide adenine dinucleotide + Octanoyl-ACP (n-C8:0ACP)  (cytosol)
   Genes: ETEC_1392
   MetaNetX MNXR97867

12. 3-oxoacyl-[acyl-carrier-protein] synthase (n-C10:0) (3OAS100), EC 2.3.1.86
   H+ + Malonyl-[acyl-carrier protein] + Octanoyl-ACP (n-C8:0ACP) -> 3-Oxodecanoyl-[acyl-carrier protein] + Acyl carrier protein + CO2  (cytosol)
   Genes: ETEC_2459 or ETEC_1160
   MetaNetX MNXR94954

13. 3-oxoacyl-[acyl-carrier-protein] reductase (n-C10:0) (3OAR100), EC 2.3.1.86, 2.3.1.-, 2.3.1.85, 1.1.1.100
   3-Oxodecanoyl-[acyl-carrier protein] + H+ + Nicotinamide adenine dinucleotide phosphate - reduced <-> (R)-3-Hydroxydecanoyl-[acyl-carrier protein] + Nicotinamide adenine dinucleotide phosphate  (cytosol)
   Genes: ETEC_1158
   KEGG R04534; MetaNetX MNXR94941

14. 3-hydroxyacyl-[acyl-carrier-protein] dehydratase (n-C10:0) (3HAD100), EC 2.3.1.85, 4.2.1.58, 4.2.1.60, 2.3.1.86, 4.2.1.61, 4.2.1.59, 2.3.1.-
   (R)-3-Hydroxydecanoyl-[acyl-carrier protein] -> H2O + Trans-Dec-2-enoyl-[acyl-carrier protein]  (cytosol)
   Genes: ETEC_1024 or ETEC_0175
   KEGG R04535; MetaNetX MNXR94876

15. Enoyl-[acyl-carrier-protein] reductase (NADH) (n-C10:0) (EAR100x), EC 2.3.1.-
   H+ + Nicotinamide adenine dinucleotide - reduced + Trans-Dec-2-enoyl-[acyl-carrier protein] -> Decanoyl-ACP (n-C10:0ACP) + Nicotinamide adenine dinucleotide  (cytosol)
   Genes: ETEC_1392
   MetaNetX MNXR97845

16. 3-oxoacyl-[acyl-carrier-protein] synthase (n-C12:0) (3OAS120), EC 2.3.1.86
   Decanoyl-ACP (n-C10:0ACP) + H+ + Malonyl-[acyl-carrier protein] -> 3-Oxododecanoyl-[acyl-carrier protein] + Acyl carrier protein + CO2  (cytosol)
   Genes: ETEC_1160 or ETEC_2459
   MetaNetX MNXR94955

17. 3-oxoacyl-[acyl-carrier-protein] reductase (n-C12:0) (3OAR120), EC 2.3.1.86, 2.3.1.-, 2.3.1.85, 1.1.1.100
   3-Oxododecanoyl-[acyl-carrier protein] + H+ + Nicotinamide adenine dinucleotide phosphate - reduced <-> (R)-3-Hydroxydodecanoyl-[acyl-carrier protein] + Nicotinamide adenine dinucleotide phosphate  (cytosol)
   Genes: ETEC_1158
   KEGG R04964; MetaNetX MNXR94942

18. 3-hydroxyacyl-[acyl-carrier-protein] dehydratase (n-C12:0) (3HAD120), EC 2.3.1.85, 4.2.1.58, 4.2.1.60, 2.3.1.86, 4.2.1.61, 4.2.1.59, 2.3.1.-
   (R)-3-Hydroxydodecanoyl-[acyl-carrier protein] -> H2O + Trans-Dodec-2-enoyl-[acyl-carrier protein]  (cytosol)
   Genes: ETEC_0175 or ETEC_1024
   KEGG R04965; MetaNetX MNXR94877

19. Enoyl-[acyl-carrier-protein] reductase (NADH) (n-C12:0) (EAR120x), EC 2.3.1.-
   H+ + Nicotinamide adenine dinucleotide - reduced + Trans-Dodec-2-enoyl-[acyl-carrier protein] -> Dodecanoyl-ACP (n-C12:0ACP) + Nicotinamide adenine dinucleotide  (cytosol)
   Genes: ETEC_1392
   MetaNetX MNXR97847

20. 3-oxoacyl-[acyl-carrier-protein] synthase (n-C14:0) (3OAS140), EC 2.3.1.86
   Dodecanoyl-ACP (n-C12:0ACP) + H+ + Malonyl-[acyl-carrier protein] -> 3-Oxotetradecanoyl-[acyl-carrier protein] + Acyl carrier protein + CO2  (cytosol)
   Genes: ETEC_2459 or ETEC_1160
   MetaNetX MNXR94957

21. 3-oxoacyl-[acyl-carrier-protein] reductase (n-C14:0) (3OAR140), EC 2.3.1.86, 2.3.1.-, 2.3.1.85, 1.1.1.100
   3-Oxotetradecanoyl-[acyl-carrier protein] + H+ + Nicotinamide adenine dinucleotide phosphate - reduced <-> (R)-3-Hydroxytetradecanoyl-[acyl-carrier protein] + Nicotinamide adenine dinucleotide phosphate  (cytosol)
   Genes: ETEC_1158
   KEGG R04566; MetaNetX MNXR94944

22. 3-hydroxyacyl-[acyl-carrier-protein] dehydratase (n-C14:0) (3HAD140), EC 2.3.1.85, 2.3.1.86, 4.2.1.61, 4.2.1.59, 2.3.1.-
   (R)-3-Hydroxytetradecanoyl-[acyl-carrier protein] -> H2O + Trans-Tetradec-2-enoyl-[acyl-carrier protein]  (cytosol)
   Genes: ETEC_1024 or ETEC_0175
   KEGG R04568; MetaNetX MNXR94879

23. Enoyl-[acyl-carrier-protein] reductase (NADH) (n-C14:0) (EAR140x), EC 2.3.1.-
   H+ + Nicotinamide adenine dinucleotide - reduced + Trans-Tetradec-2-enoyl-[acyl-carrier protein] -> Myristoyl-ACP (n-C14:0ACP) + Nicotinamide adenine dinucleotide  (cytosol)
   Genes: ETEC_1392
   MetaNetX MNXR97851

24. 3-oxoacyl-[acyl-carrier-protein] synthase (n-C16:0) (3OAS160), EC 2.3.1.86
   H+ + Malonyl-[acyl-carrier protein] + Myristoyl-ACP (n-C14:0ACP) -> 3-Oxohexadecanoyl-[acyl-carrier protein] + Acyl carrier protein + CO2  (cytosol)
   Genes: ETEC_2459 or ETEC_1160
   MetaNetX MNXR94959

25. 3-oxoacyl-[acyl-carrier-protein] reductase (n-C16:0) (3OAR160), EC 2.3.1.86, 2.3.1.-, 2.3.1.85, 1.1.1.100
   3-Oxohexadecanoyl-[acyl-carrier protein] + H+ + Nicotinamide adenine dinucleotide phosphate - reduced <-> R-3-hydroxypalmitoyl-[acyl-carrier protein] + Nicotinamide adenine dinucleotide phosphate  (cytosol)
   Genes: ETEC_1158
   KEGG R04543; MetaNetX MNXR94946

26. 3-hydroxyacyl-[acyl-carrier-protein] dehydratase (n-C16:0) (3HAD160), EC 2.3.1.85, 2.3.1.86, 4.2.1.61, 4.2.1.59, 2.3.1.-
   R-3-hydroxypalmitoyl-[acyl-carrier protein] -> H2O + Trans-Hexadec-2-enoyl-[acyl-carrier protein]  (cytosol)
   Genes: ETEC_1024 or ETEC_0175
   KEGG R04544; MetaNetX MNXR94881

27. Enoyl-[acyl-carrier-protein] reductase (NADH) (n-C16:0) (EAR160x), EC 1.3.1.9
   H+ + Nicotinamide adenine dinucleotide - reduced + Trans-Hexadec-2-enoyl-[acyl-carrier protein] -> Nicotinamide adenine dinucleotide + Palmitoyl-ACP (n-C16:0ACP)  (cytosol)
   Genes: ETEC_1392
   MetaNetX MNXR97855

28. 3-oxoacyl-[acyl-carrier-protein] synthase (n-C18:0) (3OAS180), EC 2.3.1.41
   H+ + Malonyl-[acyl-carrier protein] + Palmitoyl-ACP (n-C16:0ACP) -> 3-Oxooctadecanoyl-[acyl-carrier protein] + Acyl carrier protein + CO2  (cytosol)
   Genes: ETEC_1160 or ETEC_2459
   MetaNetX MNXR94961

29. 3-oxoacyl-[acyl-carrier-protein] reductase (n-C18:0) (3OAR180), EC 1.1.1.100
   3-Oxooctadecanoyl-[acyl-carrier protein] + H+ + Nicotinamide adenine dinucleotide phosphate - reduced <-> (R)-3-Hydroxyoctadecanoyl-[acyl-carrier protein] + Nicotinamide adenine dinucleotide phosphate  (cytosol)
   Genes: ETEC_1158
   MetaNetX MNXR94948

30. 3-hydroxyacyl-[acyl-carrier-protein] dehydratase (n-C18:0) (3HAD180), EC 4.2.1.61, 4.2.1.-, 2.3.1.-
   (R)-3-Hydroxyoctadecanoyl-[acyl-carrier protein] -> H2O + Trans-octadec-2-enoyl-[acyl-carrier protein]  (cytosol)
   Genes: ETEC_1024 or ETEC_0175
   KEGG R07764; MetaNetX MNXR94883

31. Enoyl-[acyl-carrier-protein] reductase (NADH) (n-C18:0) (EAR180x), EC 1.3.1.9
   H+ + Nicotinamide adenine dinucleotide - reduced + Trans-octadec-2-enoyl-[acyl-carrier protein] -> Nicotinamide adenine dinucleotide + Octadecanoyl-ACP (n-C18:0ACP)  (cytosol)
   Genes: ETEC_1392
   MetaNetX MNXR97859

32. Enoyl-[acyl-carrier-protein] reductase (NADPH) (n-C18:0) (EAR180y), EC 1.3.1.10
   H+ + Nicotinamide adenine dinucleotide phosphate - reduced + Trans-octadec-2-enoyl-[acyl-carrier protein] -> Nicotinamide adenine dinucleotide phosphate + Octadecanoyl-ACP (n-C18:0ACP)  (cytosol)
   Genes: ETEC_1392
   MetaNetX MNXR97860

33. Acyl-[acyl-carrier-protein] synthetase (n-C14:0) (AACPS1), EC 6.2.1.20
   Acyl carrier protein + ATP + Tetradecanoate (n-C14:0) -> AMP + Myristoyl-ACP (n-C14:0ACP) + Diphosphate  (cytosol)
   Genes: ETEC_3023 and ETEC_1159
   MetaNetX MNXR95138

34. Fatty-acyl-ACP hydrolase (FA140ACPHi), EC 3.1.2.14
   H2O + Myristoyl-ACP (n-C14:0ACP) -> Acyl carrier protein + H+ + Tetradecanoate (n-C14:0)  (cytosol)
   Genes: ETEC_0457
   MetaNetX MNXR99089

35. Acyl-[acyl-carrier-protein] synthetase  (n-C14:1) (AACPS2), EC 6.2.1.20
   Acyl carrier protein + ATP + Tetradecenoate (n-C14:1) -> AMP + Diphosphate + Cis-tetradec-7-enoyl-[acyl-carrier protein] (n-C14:1)  (cytosol)
   Genes: ETEC_3023 and ETEC_1159
   MetaNetX MNXR95141

36. 3-oxoacyl-[acyl-carrier-protein] synthase (n-C16:1) (3OAS161), EC 2.3.1.41
   H+ + Malonyl-[acyl-carrier protein] + Cis-tetradec-7-enoyl-[acyl-carrier protein] (n-C14:1) -> 3-oxo-cis-palm-9-eoyl-[acyl-carrier protein] + Acyl carrier protein + CO2  (cytosol)
   Genes: ETEC_2459
   MetaNetX MNXR94960

37. 3-oxoacyl-[acyl-carrier-protein] reductase (n-C16:1) (3OAR161), EC 1.1.1.100
   3-oxo-cis-palm-9-eoyl-[acyl-carrier protein] + H+ + Nicotinamide adenine dinucleotide phosphate - reduced -> (R)-3-hydroxy-cis-palm-9-eoyl-[acyl-carrier protein] + Nicotinamide adenine dinucleotide phosphate  (cytosol)
   Genes: ETEC_1158
   MetaNetX MNXR94947

38. 3-hydroxyacyl-[acyl-carrier-protein] dehydratase (n-C16:1) (3HAD161), EC 4.2.1.61
   (R)-3-hydroxy-cis-palm-9-eoyl-[acyl-carrier protein] -> H2O + Trans-3-cis-9-palmitoleoyl-[acyl-carrier protein]  (cytosol)
   Genes: ETEC_0175 or ETEC_1024
   MetaNetX MNXR94882

39. Enoyl-[acyl-carrier-protein] reductase (NADH) (n-C16:1) (EAR161x), EC 1.3.1.9
   H+ + Nicotinamide adenine dinucleotide - reduced + Trans-3-cis-9-palmitoleoyl-[acyl-carrier protein] -> Cis-hexadec-9-enoyl-[acyl-carrier protein] (n-C16:1) + Nicotinamide adenine dinucleotide  (cytosol)
   Genes: ETEC_1392
   MetaNetX MNXR97857

40. 3-oxoacyl-[acyl-carrier-protein] synthase (n-C18:1) (3OAS181), EC 2.3.1.179
   H+ + Cis-hexadec-9-enoyl-[acyl-carrier protein] (n-C16:1) + Malonyl-[acyl-carrier protein] -> 3-oxo-cis-vacc-11-enoyl-[acyl-carrier protein] + Acyl carrier protein + CO2  (cytosol)
   Genes: ETEC_1160
   MetaNetX MNXR94962

41. 3-oxoacyl-[acyl-carrier-protein] reductase (n-C18:1) (3OAR181), EC 1.1.1.100
   3-oxo-cis-vacc-11-enoyl-[acyl-carrier protein] + H+ + Nicotinamide adenine dinucleotide phosphate - reduced -> (R)-3-hydroxy-cis-vacc-11-enoyl-[acyl-carrier protein] + Nicotinamide adenine dinucleotide phosphate  (cytosol)
   Genes: ETEC_1158
   MetaNetX MNXR94949

42. 3-hydroxyacyl-[acyl-carrier-protein] dehydratase (n-C18:1) (3HAD181), EC 4.2.1.61
   (R)-3-hydroxy-cis-vacc-11-enoyl-[acyl-carrier protein] -> H2O + Trans-3-cis-11-vacceoyl-[acyl-carrier protein]  (cytosol)
   Genes: ETEC_1024 or ETEC_0175
   MetaNetX MNXR94884

43. Enoyl-[acyl-carrier-protein] reductase (NADH) (n-C18:1) (EAR181x), EC 1.3.1.9
   H+ + Nicotinamide adenine dinucleotide - reduced + Trans-3-cis-11-vacceoyl-[acyl-carrier protein] -> Nicotinamide adenine dinucleotide + Cis-octadec-11-enoyl-[acyl-carrier protein] (n-C18:1)  (cytosol)
   Genes: ETEC_1392
   MetaNetX MNXR97861

44. Enoyl-[acyl-carrier-protein] reductase (NADPH) (n-C18:1) (EAR181y), EC 1.3.1.10
   H+ + Nicotinamide adenine dinucleotide phosphate - reduced + Trans-3-cis-11-vacceoyl-[acyl-carrier protein] -> Nicotinamide adenine dinucleotide phosphate + Cis-octadec-11-enoyl-[acyl-carrier protein] (n-C18:1)  (cytosol)
   Genes: ETEC_1392
   MetaNetX MNXR97862

45. Acyl-[acyl-carrier-protein] synthetase  (n-C16:0) (AACPS3), EC 6.2.1.20
   Acyl carrier protein + ATP + Hexadecanoate (n-C16:0) -> AMP + Palmitoyl-ACP (n-C16:0ACP) + Diphosphate  (cytosol)
   Genes: ETEC_3023 and ETEC_1159
   MetaNetX MNXR95142

46. Fatty-acyl-ACP hydrolase (FA160ACPHi), EC 3.1.2.14
   H2O + Palmitoyl-ACP (n-C16:0ACP) -> Acyl carrier protein + H+ + Hexadecanoate (n-C16:0)  (cytosol)
   Genes: ETEC_0457
   MetaNetX MNXR99097

47. Acyl-[acyl-carrier-protein] synthetase  (n-C16:1) (AACPS4)
   Acyl carrier protein + ATP + Hexadecenoate (n-C16:1) -> AMP + Cis-hexadec-9-enoyl-[acyl-carrier protein] (n-C16:1) + Diphosphate  (cytosol)
   Genes: ETEC_3023 and ETEC_1159
   MetaNetX MNXR95143

48. Fatty-acyl-ACP hydrolase (FA161ACPHi), EC 3.1.2.14
   H2O + Cis-hexadec-9-enoyl-[acyl-carrier protein] (n-C16:1) -> Acyl carrier protein + H+ + Hexadecenoate (n-C16:1)  (cytosol)
   Genes: ETEC_0457
   MetaNetX MNXR99103

49. Acyl-[acyl-carrier-protein] synthetase  (n-C18:1) (AACPS5)
   Acyl carrier protein + ATP + Octadecenoate (n-C18:1) -> AMP + Cis-octadec-11-enoyl-[acyl-carrier protein] (n-C18:1) + Diphosphate  (cytosol)
   Genes: ETEC_3023 and ETEC_1159
   MetaNetX MNXR95144

50. Acyl-[acyl-carrier-protein] synthetase  (n-C18:0) (AACPS6), EC 6.2.1.20
   Acyl carrier protein + ATP + Octadecanoate (n-C18:0) -> AMP + Octadecanoyl-ACP (n-C18:0ACP) + Diphosphate  (cytosol)
   Genes: ETEC_3023 and ETEC_1159
   MetaNetX MNXR95145

51. Acyl-[acyl-carrier-protein] synthetase  (n-C12:0) (AACPS7), EC 6.2.1.
   Acyl carrier protein + ATP + Dodecanoate (n-C12:0) -> AMP + Dodecanoyl-ACP (n-C12:0ACP) + Diphosphate  (cytosol)
   Genes: ETEC_3023 and ETEC_1159
   MetaNetX MNXR95146

52. Fatty-acyl-ACP hydrolase (FA120ACPHi), EC 3.1.2.21
   Dodecanoyl-ACP (n-C12:0ACP) + H2O -> Acyl carrier protein + Dodecanoate (n-C12:0) + H+  (cytosol)
   Genes: ETEC_0457
   MetaNetX MNXR99087

53. Acyl-[acyl-carrier-protein] synthetase  (n-C10:0) (AACPS8), EC 6.2.1.20
   Acyl carrier protein + ATP + Decanoate (n-C10:0) -> AMP + Decanoyl-ACP (n-C10:0ACP) + Diphosphate  (cytosol)
   Genes: ETEC_3023 and ETEC_1159
   MetaNetX MNXR95147

54. Fatty-acyl-ACP hydrolase (FA100ACPHi), EC 3.1.2.21
   Decanoyl-ACP (n-C10:0ACP) + H2O -> Acyl carrier protein + Decanoate (n-C10:0) + H+  (cytosol)
   Genes: ETEC_0457
   MetaNetX MNXR99086

55. Acyl-[acyl-carrier-protein] synthetase  (n-C8:0) (AACPS9), EC 6.2.1.
   Acyl carrier protein + ATP + Octanoate (n-C8:0) -> AMP + Octanoyl-ACP (n-C8:0ACP) + Diphosphate  (cytosol)
   Genes: ETEC_3023 and ETEC_1159
   MetaNetX MNXR95148

56. Fatty-acyl-ACP hydrolase (FA80ACPHi), EC 3.1.2.21
   H2O + Octanoyl-ACP (n-C8:0ACP) -> Acyl carrier protein + H+ + Octanoate (n-C8:0)  (cytosol)
   Genes: ETEC_0457
   MetaNetX MNXR99125

57. Enoyl-[acyl-carrier-protein] reductase (NADPH) (n-C16:1) (EAR161y), EC 1.3.1.10
   H+ + Nicotinamide adenine dinucleotide phosphate - reduced + Trans-3-cis-9-palmitoleoyl-[acyl-carrier protein] -> Cis-hexadec-9-enoyl-[acyl-carrier protein] (n-C16:1) + Nicotinamide adenine dinucleotide phosphate  (cytosol)
   Genes: ETEC_1392
   MetaNetX MNXR97858

58. Fatty-acyl-ACP hydrolase (FA141ACPHi), EC 3.1.2.14
   H2O + Cis-tetradec-7-enoyl-[acyl-carrier protein] (n-C14:1) -> Acyl carrier protein + H+ + Tetradecenoate (n-C14:1)  (cytosol)
   Genes: ETEC_0457
   MetaNetX MNXR99093

59. Enoyl-[acyl-carrier-protein] reductase (NADPH) (n-C16:0) (EAR160y), EC 1.3.1.10
   H+ + Nicotinamide adenine dinucleotide phosphate - reduced + Trans-Hexadec-2-enoyl-[acyl-carrier protein] -> Nicotinamide adenine dinucleotide phosphate + Palmitoyl-ACP (n-C16:0ACP)  (cytosol)
   Genes: ETEC_1392
   MetaNetX MNXR97856

60. Enoyl-[acyl-carrier-protein] reductase (NADPH) (n-C14:0) (EAR140y), EC 2.3.1.86
   H+ + Nicotinamide adenine dinucleotide phosphate - reduced + Trans-Tetradec-2-enoyl-[acyl-carrier protein] -> Myristoyl-ACP (n-C14:0ACP) + Nicotinamide adenine dinucleotide phosphate  (cytosol)
   Genes: ETEC_1392
   MetaNetX MNXR97852

61. Enoyl-[acyl-carrier-protein] reductase (NADPH) (n-C12:0) (EAR120y), EC 2.3.1.86
   H+ + Nicotinamide adenine dinucleotide phosphate - reduced + Trans-Dodec-2-enoyl-[acyl-carrier protein] -> Dodecanoyl-ACP (n-C12:0ACP) + Nicotinamide adenine dinucleotide phosphate  (cytosol)
   Genes: ETEC_1392
   MetaNetX MNXR97848

62. Enoyl-[acyl-carrier-protein] reductase (NADPH) (n-C10:0) (EAR100y), EC 2.3.1.86
   H+ + Nicotinamide adenine dinucleotide phosphate - reduced + Trans-Dec-2-enoyl-[acyl-carrier protein] -> Decanoyl-ACP (n-C10:0ACP) + Nicotinamide adenine dinucleotide phosphate  (cytosol)
   Genes: ETEC_1392
   MetaNetX MNXR97846

63. Trans-2-decenoyl-ACP isomerase (T2DECAI)
   Trans-Dec-2-enoyl-[acyl-carrier protein] <-> Cis-dec-3-enoyl-[acyl-carrier protein] (n-C10:1)  (cytosol)
   Genes: ETEC_1024
   MetaNetX MNXR104659

64. 3-oxoacyl-[acyl-carrier-protein] synthase (n-C12:1) (3OAS121), EC 2.3.1.41
   Cis-dec-3-enoyl-[acyl-carrier protein] (n-C10:1) + H+ + Malonyl-[acyl-carrier protein] -> 3-oxo-cis-dodec-5-enoyl-[acyl-carrier protein] + Acyl carrier protein + CO2  (cytosol)
   Genes: ETEC_2459
   MetaNetX MNXR94956

65. 3-oxoacyl-[acyl-carrier-protein] reductase (n-C12:1) (3OAR121), EC 1.1.1.100
   3-oxo-cis-dodec-5-enoyl-[acyl-carrier protein] + H+ + Nicotinamide adenine dinucleotide phosphate - reduced -> (R)-3-hydroxy-cis-dodec-5-enoyl-[acyl-carrier protein] + Nicotinamide adenine dinucleotide phosphate  (cytosol)
   Genes: ETEC_1158
   MetaNetX MNXR94943

66. 3-hydroxyacyl-[acyl-carrier-protein] dehydratase (n-C12:1) (3HAD121), EC 4.2.1.61
   (R)-3-hydroxy-cis-dodec-5-enoyl-[acyl-carrier protein] -> H2O + Trans-3-cis-5-dodecenoyl-[acyl-carrier protein]  (cytosol)
   Genes: ETEC_0175 or ETEC_1024
   MetaNetX MNXR94878

67. Enoyl-[acyl-carrier-protein] reductase (NADH) (n-C12:1) (EAR121x), EC 1.3.1.9
   H+ + Nicotinamide adenine dinucleotide - reduced + Trans-3-cis-5-dodecenoyl-[acyl-carrier protein] -> Cis-dodec-5-enoyl-[acyl-carrier protein] (n-C12:1) + Nicotinamide adenine dinucleotide  (cytosol)
   Genes: ETEC_1392
   MetaNetX MNXR97849

68. 3-oxoacyl-[acyl-carrier-protein] synthase (n-C14:1) (3OAS141), EC 2.3.1.41
   Cis-dodec-5-enoyl-[acyl-carrier protein] (n-C12:1) + H+ + Malonyl-[acyl-carrier protein] -> 3-oxo-cis-myristol-7-eoyl-[acyl-carrier protein] + Acyl carrier protein + CO2  (cytosol)
   Genes: ETEC_2459
   MetaNetX MNXR94958

69. 3-oxoacyl-[acyl-carrier-protein] reductase (n-C14:1) (3OAR141), EC 1.1.1.100
   3-oxo-cis-myristol-7-eoyl-[acyl-carrier protein] + H+ + Nicotinamide adenine dinucleotide phosphate - reduced -> (R)-3-hydroxy-cis-myristol-7-eoyl-[acyl-carrier protein] + Nicotinamide adenine dinucleotide phosphate  (cytosol)
   Genes: ETEC_1158
   MetaNetX MNXR94945

70. 3-hydroxyacyl-[acyl-carrier-protein] dehydratase (n-C14:1) (3HAD141), EC 4.2.1.61
   (R)-3-hydroxy-cis-myristol-7-eoyl-[acyl-carrier protein] -> H2O + Trans-3-cis-7-myristoleoyl-[acyl-carrier protein]  (cytosol)
   Genes: ETEC_1024 or ETEC_0175
   MetaNetX MNXR94880

71. Enoyl-[acyl-carrier-protein] reductase (NADH) (n-C14:1) (EAR141x), EC 1.3.1.9
   H+ + Nicotinamide adenine dinucleotide - reduced + Trans-3-cis-7-myristoleoyl-[acyl-carrier protein] -> Nicotinamide adenine dinucleotide + Cis-tetradec-7-enoyl-[acyl-carrier protein] (n-C14:1)  (cytosol)
   Genes: ETEC_1392
   MetaNetX MNXR97853

72. Enoyl-[acyl-carrier-protein] reductase (NADPH) (n-C14:1) (EAR141y), EC 1.3.1.10
   H+ + Nicotinamide adenine dinucleotide phosphate - reduced + Trans-3-cis-7-myristoleoyl-[acyl-carrier protein] -> Nicotinamide adenine dinucleotide phosphate + Cis-tetradec-7-enoyl-[acyl-carrier protein] (n-C14:1)  (cytosol)
   Genes: ETEC_1392
   MetaNetX MNXR97854

73. Enoyl-[acyl-carrier-protein] reductase (NADPH) (n-C12:1) (EAR121y), EC 1.3.1.10
   H+ + Nicotinamide adenine dinucleotide phosphate - reduced + Trans-3-cis-5-dodecenoyl-[acyl-carrier protein] -> Cis-dodec-5-enoyl-[acyl-carrier protein] (n-C12:1) + Nicotinamide adenine dinucleotide phosphate  (cytosol)
   Genes: ETEC_1392
   MetaNetX MNXR97850

74. Enoyl-[acyl-carrier-protein] reductase (NADPH) (n-C8:0) (EAR80y), EC 2.3.1.86
   H+ + Nicotinamide adenine dinucleotide phosphate - reduced + Trans-Oct-2-enoyl-[acyl-carrier protein] -> Nicotinamide adenine dinucleotide phosphate + Octanoyl-ACP (n-C8:0ACP)  (cytosol)
   Genes: ETEC_1392
   MetaNetX MNXR97868

75. Enoyl-[acyl-carrier-protein] reductase (NADPH) (n-C6:0) (EAR60y), EC 2.3.1.86
   H+ + Nicotinamide adenine dinucleotide phosphate - reduced + Trans-Hex-2-enoyl-[acyl-carrier protein] -> Hexanoyl-ACP (n-C6:0ACP) + Nicotinamide adenine dinucleotide phosphate  (cytosol)
   Genes: ETEC_1392
   MetaNetX MNXR97866

76. Enoyl-[acyl-carrier-protein] reductase (NADPH) (n-C4:0) (EAR40y), EC 2.3.1.86
   But-2-enoyl-[acyl-carrier protein] + H+ + Nicotinamide adenine dinucleotide phosphate - reduced -> Butyryl-ACP (n-C4:0ACP) + Nicotinamide adenine dinucleotide phosphate  (cytosol)
   Genes: ETEC_1392
   MetaNetX MNXR97864

77. D-alanine-D-alanine ligase (reversible) (ALAALAr), EC 6.3.2.4
   2 D-Alanine + ATP <-> ADP + D-Alanyl-D-alanine + H+ + Phosphate  (cytosol)
   Genes: ETEC_0434 or ETEC_0090
   Rhea 11226, 11224; KEGG R01150; MetaNetX MNXR95678

78. UDP-N-acetylmuramoyl-L-alanyl-D-glutamyl-meso-2,6-diaminopimeloyl-D-alanyl-D-alanine synthetase (UGMDDS), EC 6.3.2.10
   D-Alanyl-D-alanine + ATP + UDP-N-acetylmuramoyl-L-alanyl-D-gamma-glutamyl-meso-2,6-diaminopimelate -> ADP + H+ + Phosphate + UDP-N-acetylmuramoyl-L-alanyl-D-glutamyl-meso-2,6-diaminopimeloyl-D-alanyl-D-alanine  (cytosol)
   Genes: ETEC_0084
   MetaNetX MNXR105094

79. Phospho-N-acetylmuramoyl-pentapeptide-transferase (meso-2,6-diaminopimelate) (PAPPT3), EC 2.7.8.13
   Undecaprenyl phosphate + UDP-N-acetylmuramoyl-L-alanyl-D-glutamyl-meso-2,6-diaminopimeloyl-D-alanyl-D-alanine -> Undecaprenyl-diphospho-N-acetylmuramoyl-L-alanyl-D-glutamyl-meso-2,6-diaminopimeloyl-D-alanyl-D-alanine + UMP  (cytosol)
   Genes: ETEC_0085
   MetaNetX MNXR102373

80. UDP-N-acetylglucosamine-N-acetylmuramyl-(pentapeptide)pyrophosphoryl-undecaprenol N-acetylglucosamine transferase (UAGPT3), EC 2.4.1.227
   UDP-N-acetyl-D-glucosamine + Undecaprenyl-diphospho-N-acetylmuramoyl-L-alanyl-D-glutamyl-meso-2,6-diaminopimeloyl-D-alanyl-D-alanine -> H+ + Undecaprenyl-diphospho-N-acetylmuramoyl-(N-acetylglucosamine)-L-ala-D-glu-meso-2,6-diaminopimeloyl-D-ala-D-ala + UDP  (cytosol)
   Genes: ETEC_0088
   Rhea 31228, 31227; KEGG R05032, R06174; MetaNetX MNXR139325

81. Ethanolamine ammonia-lyase (ETHAAL), EC 4.3.1.7
   Ethanolamine -> Acetaldehyde + Ammonium  (cytosol)
   Genes: ETEC_2553 and ETEC_2554
   Rhea 15313, 15314; KEGG R00749; MetaNetX MNXR97968

82. Fatty-acid-CoA ligase (decanoate transport via vectoral Co-A coupling) (FACOAL100t2pp)
   ATP [cytosol] + Coenzyme A [cytosol] + Decanoate (n-C10:0) [periplasm] + H+ [periplasm] -> AMP [cytosol] + Decanoyl-CoA (n-C10:0CoA) [cytosol] + H+ [cytosol] + Diphosphate [cytosol]
   Genes: ETEC_1837 or ETEC_1734
   MetaNetX MNXR99142

83. Fatty-acid-CoA thioesterase (decanoate) (FACOAE100), EC 3.1.2.2
   Decanoyl-CoA (n-C10:0CoA) + H2O -> Coenzyme A + Decanoate (n-C10:0) + H+  (cytosol)
   Genes: ETEC_0505
   MetaNetX MNXR99127

84. Fatty-acid-CoA ligase (dodecanoate transport via vectoral Co-A coupling) (FACOAL120t2pp)
   ATP [cytosol] + Coenzyme A [cytosol] + Dodecanoate (n-C12:0) [periplasm] + H+ [periplasm] -> AMP [cytosol] + Dodecanoyl-CoA (n-C12:0CoA) [cytosol] + H+ [cytosol] + Diphosphate [cytosol]
   Genes: ETEC_1734 or ETEC_1837
   MetaNetX MNXR99144

85. Fatty-acid-CoA thioesterase (dodecanoate) (FACOAE120), EC 3.1.2.2
   Dodecanoyl-CoA (n-C12:0CoA) + H2O -> Coenzyme A + Dodecanoate (n-C12:0) + H+  (cytosol)
   Genes: ETEC_0505
   MetaNetX MNXR99128

86. Fatty-acid-CoA ligase (tetradecanoate transport via vectoral Co-A coupling) (FACOAL140t2pp)
   ATP [cytosol] + Coenzyme A [cytosol] + H+ [periplasm] + Tetradecanoate (n-C14:0) [periplasm] -> AMP [cytosol] + H+ [cytosol] + Diphosphate [cytosol] + Tetradecanoyl-CoA (n-C14:0CoA) [cytosol]
   Genes: ETEC_1734 or ETEC_1837
   MetaNetX MNXR99147

87. Fatty-acid-CoA thioesterase (tetradecanoate) (FACOAE140), EC 3.1.2.2
   H2O + Tetradecanoyl-CoA (n-C14:0CoA) -> Coenzyme A + H+ + Tetradecanoate (n-C14:0)  (cytosol)
   Genes: ETEC_0505
   MetaNetX MNXR99129

88. Fatty-acid-CoA ligase (hexanoate transport via vectoral Co-A coupling) (FACOAL60t2pp)
   ATP [cytosol] + Coenzyme A [cytosol] + H+ [periplasm] + Hexanoate (n-C6:0) [periplasm] -> AMP [cytosol] + H+ [cytosol] + Hexanoyl-CoA (n-C6:0CoA) [cytosol] + Diphosphate [cytosol]
   Genes: ETEC_1837 or ETEC_1734
   MetaNetX MNXR99204

89. Fatty-acid-CoA thioesterase (hexanoate) (FACOAE60)
   H2O + Hexanoyl-CoA (n-C6:0CoA) -> Coenzyme A + H+ + Hexanoate (n-C6:0)  (cytosol)
   Genes: ETEC_0505
   MetaNetX MNXR99139

90. Fatty-acid-CoA ligase (octanoate transport via vectoral Co-A coupling) (FACOAL80t2pp)
   ATP [cytosol] + Coenzyme A [cytosol] + H+ [periplasm] + Octanoate (n-C8:0) [periplasm] -> AMP [cytosol] + H+ [cytosol] + Octanoyl-CoA (n-C8:0CoA) [cytosol] + Diphosphate [cytosol]
   Genes: ETEC_1837 or ETEC_1734
   Rhea 51824, 51825; MetaNetX MNXR99206

91. Fatty-acid-CoA thioesterase (octanoate) (FACOAE80)
   H2O + Octanoyl-CoA (n-C8:0CoA) -> Coenzyme A + H+ + Octanoate (n-C8:0)  (cytosol)
   Genes: ETEC_0505
   Rhea 30143, 30144; MetaNetX MNXR99140

92. Fatty-acid-CoA ligase (tetradecenoate transport via vectoral Co-A coupling) (FACOAL141t2pp)
   ATP [cytosol] + Coenzyme A [cytosol] + H+ [periplasm] + Tetradecenoate (n-C14:1) [periplasm] -> AMP [cytosol] + H+ [cytosol] + Diphosphate [cytosol] + Tetradecenoyl-CoA (n-C14:1CoA) [cytosol]
   Genes: ETEC_1734 or ETEC_1837
   MetaNetX MNXR99149

93. Fatty-acid-CoA thioesterase (tetradecenoate) (FACOAE141)
   H2O + Tetradecenoyl-CoA (n-C14:1CoA) -> Coenzyme A + H+ + Tetradecenoate (n-C14:1)  (cytosol)
   Genes: ETEC_0505
   MetaNetX MNXR99130

94. Fatty-acid-CoA ligase (hexadecanoate transport via vectoral Co-A coupling) (FACOAL160t2pp)
   ATP [cytosol] + Coenzyme A [cytosol] + H+ [periplasm] + Hexadecanoate (n-C16:0) [periplasm] -> AMP [cytosol] + H+ [cytosol] + Palmitoyl-CoA (n-C16:0CoA) [cytosol] + Diphosphate [cytosol]
   Genes: ETEC_1734 or ETEC_1837
   Rhea 51716, 51719; MetaNetX MNXR99155

95. Fatty-acid-CoA thioesterase (hexadecanoate) (FACOAE160), EC 3.1.2.22, 3.1.2.2
   H2O + Palmitoyl-CoA (n-C16:0CoA) -> Coenzyme A + H+ + Hexadecanoate (n-C16:0)  (cytosol)
   Genes: ETEC_0505
   Rhea 16648, 16645; KEGG R01274; MetaNetX MNXR99131

96. Fatty-acid-CoA ligase (hexadecenoate transport via vectoral Co-A coupling) (FACOAL161t2pp)
   ATP [cytosol] + Coenzyme A [cytosol] + H+ [periplasm] + Hexadecenoate (n-C16:1) [periplasm] -> AMP [cytosol] + H+ [cytosol] + Hexadecenoyl-CoA (n-C16:1CoA) [cytosol] + Diphosphate [cytosol]
   Genes: ETEC_1837 or ETEC_1734
   MetaNetX MNXR99158

97. Fatty-acid-CoA thioesterase (hexadecenoate) (FACOAE161)
   H2O + Hexadecenoyl-CoA (n-C16:1CoA) -> Coenzyme A + H+ + Hexadecenoate (n-C16:1)  (cytosol)
   Genes: ETEC_0505
   MetaNetX MNXR99132

98. Fatty-acid-CoA ligase (octadecanoate transport via vectoral Co-A coupling) (FACOAL180t2pp)
   ATP [cytosol] + Coenzyme A [cytosol] + H+ [periplasm] + Octadecanoate (n-C18:0) [periplasm] -> AMP [cytosol] + H+ [cytosol] + Diphosphate [cytosol] + Stearoyl-CoA (n-C18:0CoA) [cytosol]
   Genes: ETEC_1734 or ETEC_1837
   Rhea 51723, 51720; MetaNetX MNXR99167

99. Fatty-acid-CoA thioesterase (octadecanoate) (FACOAE180), EC 3.1.2.2
   H2O + Stearoyl-CoA (n-C18:0CoA) -> Coenzyme A + H+ + Octadecanoate (n-C18:0)  (cytosol)
   Genes: ETEC_0505
   Rhea 30142, 30140; KEGG R08174; MetaNetX MNXR99133

100. Fatty-acid-CoA ligase (octadecenoate transport via vectoral Co-A coupling) (FACOAL181t2pp)
   ATP [cytosol] + Coenzyme A [cytosol] + H+ [periplasm] + Octadecenoate (n-C18:1) [periplasm] -> AMP [cytosol] + H+ [cytosol] + Octadecenoyl-CoA (n-C18:1CoA) [cytosol] + Diphosphate [cytosol]
   Genes: ETEC_1837 or ETEC_1734
   MetaNetX MNXR99173

101. Fatty-acid-CoA thioesterase (octadecenoate) (FACOAE181)
   H2O + Octadecenoyl-CoA (n-C18:1CoA) -> Coenzyme A + H+ + Octadecenoate (n-C18:1)  (cytosol)
   Genes: ETEC_0505
   MetaNetX MNXR99134

102. Glucosamine-1-phosphate N-acetyltransferase (G1PACT), EC 2.3.1.4, 2.3.1.157
   Acetyl-CoA + D-Glucosamine 1-phosphate -> N-Acetyl-D-glucosamine 1-phosphate + Coenzyme A + H+  (cytosol)
   Genes: ETEC_4021
   MetaNetX MNXR99841

103. UDP-N-acetylglucosamine diphosphorylase (UAGDP), EC 2.7.7.23
   N-Acetyl-D-glucosamine 1-phosphate + H+ + UTP -> Diphosphate + UDP-N-acetyl-D-glucosamine  (cytosol)
   Genes: ETEC_4021
   MetaNetX MNXR105033

104. UDP-N-acetylglucosamine:undecaprenylphosphate N-acetylglucosamine -1-phosphate transferase (ACGAMT)
   UDP-N-acetyl-D-glucosamine + Undecaprenyl phosphate -> UMP + Undecaprenyl diphospho N-acetyl-glucosamine  (cytosol)
   Genes: ETEC_4066
   MetaNetX MNXR95251

105. UDP-N-acetyl-D-mannosaminuronic acid transferase (ACMAMUT), EC 2.4.1.180
   UDP-N-acetyl-D-mannosaminouronate + Undecaprenyl diphospho N-acetyl-glucosamine -> H+ + UDP + Undecaprenyl-diphospho-N-acetylglucosamine-N-acetylmannosaminuronate  (cytosol)
   Genes: ETEC_4077
   Rhea 28367, 28369; KEGG R04477; MetaNetX MNXR95274

106. DTDP-N-4-acetamido-4,6-dideoxy-D-galactose transferase (AADDGT), EC 2.4.1.325
   DTDP-4-acetamido-4,6-dideoxy-D-galactose + Undecaprenyl-diphospho-N-acetylglucosamine-N-acetylmannosaminuronate -> DTDP + H+ + Undecaprenyl-diphospho N-acetylglucosamine-N-acetylmannosaminuronate-N-acetamido-4,6-dideoxy-D-galactose  (cytosol)
   Genes: ETEC_4075
   MetaNetX MNXR95151

107. UDP-N-acetylglucosamine 2-epimerase (UAG2E), EC 5.1.3.14
   UDP-N-acetyl-D-glucosamine <-> UDP-N-acetyl-D-mannosamine  (cytosol)
   Genes: ETEC_4068
   Rhea 17214, 17215; KEGG R00420; MetaNetX MNXR141025

108. UDP-N-acetyl-D-mannosamine oxidoreductase (UACMAMO), EC 1.1.1.336
   H2O + 2 Nicotinamide adenine dinucleotide + UDP-N-acetyl-D-mannosamine -> 3 H+ + 2 Nicotinamide adenine dinucleotide - reduced + UDP-N-acetyl-D-mannosaminouronate  (cytosol)
   Genes: ETEC_4069
   Rhea 25782, 25780; KEGG R03317; MetaNetX MNXR141283

109. UDP-N-acetylglucosamine 1-carboxyvinyltransferase (UAGCVT), EC 2.5.1.7
   Phosphoenolpyruvate + UDP-N-acetyl-D-glucosamine -> Phosphate + UDP-N-acetyl-3-O-(1-carboxyvinyl)-D-glucosamine  (cytosol)
   Genes: ETEC_3454
   Rhea 18681, 18682; KEGG R00660; MetaNetX MNXR105032

110. UDP-N-acetylenolpyruvoylglucosamine reductase (UAPGR), EC 1.3.1.98
   H+ + Nicotinamide adenine dinucleotide phosphate - reduced + UDP-N-acetyl-3-O-(1-carboxyvinyl)-D-glucosamine -> Nicotinamide adenine dinucleotide phosphate + UDP-N-acetylmuramate  (cytosol)
   Genes: ETEC_4236
   Rhea 12251, 12250; KEGG R03192; MetaNetX MNXR141027

111. UDP-N-acetylmuramoyl-L-alanine synthetase (UAMAS), EC 6.3.2.8
   L-Alanine + ATP + UDP-N-acetylmuramate -> ADP + H+ + Phosphate + UDP-N-acetylmuramoyl-L-alanine  (cytosol)
   Genes: ETEC_0089
   Rhea 23372, 23374; KEGG R03193; MetaNetX MNXR141024

112. UDP-N-acetylmuramoyl-L-alanyl-D-glutamate synthetase (UAMAGS), EC 6.3.2.9
   ATP + D-Glutamate + UDP-N-acetylmuramoyl-L-alanine -> ADP + H+ + Phosphate + UDP-N-acetylmuramoyl-L-alanyl-D-glutamate  (cytosol)
   Genes: ETEC_0086
   Rhea 16430, 16429; KEGG R02783; MetaNetX MNXR105038

113. UDP-N-acetylmuramoyl-L-alanyl-D-glutamyl-meso-2,6-diaminopimelate synthetase (UAAGDS), EC 6.3.2.13
   Meso-2,6-Diaminoheptanedioate + ATP + UDP-N-acetylmuramoyl-L-alanyl-D-glutamate -> ADP + H+ + Phosphate + UDP-N-acetylmuramoyl-L-alanyl-D-gamma-glutamyl-meso-2,6-diaminopimelate  (cytosol)
   Genes: ETEC_0083
   MetaNetX MNXR105013

114. Glucose-1-phosphate thymidylyltransferase (G1PTT), EC 2.7.7.24
   DTTP + D-Glucose 1-phosphate + H+ -> DTDPglucose + Diphosphate  (cytosol)
   Genes: ETEC_4071
   Rhea 15226, 15227; KEGG R02328; MetaNetX MNXR99846

115. DTDPglucose 4,6-dehydratase (TDPGDH), EC 4.2.1.46
   DTDPglucose -> DTDP-4-dehydro-6-deoxy-D-glucose + H2O  (cytosol)
   Genes: ETEC_4070
   Rhea 17221, 17222; KEGG R06513; MetaNetX MNXR104761

116. DTDP-4-amino-4,6-dideoxy-D-glucose transaminase (TDPAGTA), EC 2.6.1.59
   DTDP-4-dehydro-6-deoxy-D-glucose + L-Glutamate -> 2-Oxoglutarate + DTDP-4-amino-4,6-dideoxy-D-galactose  (cytosol)
   Genes: ETEC_4073
   Rhea 28633, 28632; KEGG R04438; MetaNetX MNXR104758

117. DTDP-4-amino-4,6-dideoxy-D-glucose acetyltransferase (TDPADGAT), EC 2.3.1.210
   Acetyl-CoA + DTDP-4-amino-4,6-dideoxy-D-galactose -> Coenzyme A + DTDP-4-acetamido-4,6-dideoxy-D-galactose + H+  (cytosol)
   Genes: ETEC_4072
   Rhea 34445, 34443; KEGG R10142; MetaNetX MNXR104757

118. UTP-glucose-1-phosphate uridylyltransferase (irreversible) (GALUi), EC 2.7.7.9, 2.7.7.64
   D-Glucose 1-phosphate + H+ + UTP -> Diphosphate + UDPglucose  (cytosol)
   Genes: ETEC_1340
   Rhea 19889, 19892; KEGG R00289; MetaNetX MNXR143121

119. UDPglucose 6-dehydrogenase (UDPGD), EC 1.1.1.22
   H2O + 2 Nicotinamide adenine dinucleotide + UDPglucose -> 3 H+ + 2 Nicotinamide adenine dinucleotide - reduced + UDP-D-glucuronate  (cytosol)
   Genes: ETEC_2172
   Rhea 23598, 23599; KEGG R00286; MetaNetX MNXR141783

120. Glutamine-fructose-6-phosphate transaminase (GF6PTA), EC 2.6.1.16
   D-Fructose 6-phosphate + L-Glutamine -> D-Glucosamine 6-phosphate + L-Glutamate  (cytosol)
   Genes: ETEC_4020
   MetaNetX MNXR100107

121. Phosphoglucosamine mutase (PGAMT), EC 5.4.2.10
   D-Glucosamine 1-phosphate <-> D-Glucosamine 6-phosphate  (cytosol)
   Genes: ETEC_3441
   Rhea 23427, 23425; KEGG R02060; MetaNetX MNXR102526

122. Glutamate racemase (GLUR), EC 5.1.1.3
   D-Glutamate <-> L-Glutamate  (cytosol)
   Genes: ETEC_4235
   Rhea 12813, 12814; KEGG R00260; MetaNetX MNXR100288

123. Myo-inositol 1-phosphatase (MI1PP), EC 3.1.3.25
   H2O + 1D-myo-Inositol 1-phosphate -> Myo-Inositol + Phosphate  (cytosol)
   Genes: ETEC_2690
   Rhea 27670, 27671; KEGG R01185; MetaNetX MNXR101570

124. Undecaprenyl-diphosphatase (UDCPDP)
   H2O + Undecaprenyl diphosphate -> H+ + Phosphate + Undecaprenyl phosphate  (cytosol)
   Genes: ETEC_0908 or ETEC_1382 or ETEC_3328
   Rhea 17069, 17070; MetaNetX MNXR105042

125. Undecaprenyl phosphate 4-amino-4-deoxy L-arabinose synthase (UPLA4NT)
   Undecaprenyl phosphate + Uridine 5''-diphospho-{beta}-4-deoxy-4-amino-L-arabinose -> Undecaprenyl phosphate-4-amino-4-deoxy-L-arabinose + UDP  (cytosol)
   Genes: ETEC_2388
   MetaNetX MNXR105134

126. Undecaprenyl-diphosphatase (periplasm) (UDCPDPpp)
   H2O + Undecaprenyl diphosphate -> H+ + Phosphate + Undecaprenyl phosphate  (periplasm)
   Genes: ETEC_1382 or ETEC_3328 or ETEC_0908
   Rhea 17069, 17070; MetaNetX MNXR105042

127. GDP-4-dehydro-6-deoxy-D-mannose epimerase (GDMANE), EC 5
   GDP-4-dehydro-6-deoxy-D-mannose -> GDP-4-oxo-L-fucose  (cytosol)
   Genes: ETEC_2195
   MetaNetX MNXR100087

128. GDP-4-oxo-L-fucose reductase (GOFUCR), EC 1.1.1.271
   GDP-4-oxo-L-fucose + H+ + Nicotinamide adenine dinucleotide phosphate - reduced -> GDP-L-fucose + Nicotinamide adenine dinucleotide phosphate  (cytosol)
   Genes: ETEC_2195
   MetaNetX MNXR100393

129. GDP-mannose mannosyl hydrolase (GDPMNH)
   GDP-D-mannose + H2O -> GDP + H+ + D-Mannose  (cytosol)
   Genes: ETEC_2194
   Rhea 28102, 28104; MetaNetX MNXR100091

130. GDP-mannose phyrophosphatase (GDPMNP), EC 3.6.1.-, 3.6.1.21
   GDP-D-mannose + H2O -> GMP + 2 H+ + D-Mannose 1-phosphate  (cytosol)
   Genes: ETEC_2571
   Rhea 27981, 27980; KEGG R00881; MetaNetX MNXR100092

131. Mannose-1-phosphate guanylyltransferase (GDP) (MAN1PT2), EC 2.7.7.22
   GDP + H+ + D-Mannose 1-phosphate -> GDP-D-mannose + Phosphate  (cytosol)
   Genes: ETEC_2192
   Rhea 12906, 12908; KEGG R00883; MetaNetX MNXR101376

132. GDP-D-mannose dehydratase (GMAND), EC 4.2.1.47
   GDP-D-mannose -> GDP-4-dehydro-6-deoxy-D-mannose + H2O  (cytosol)
   Genes: ETEC_2196
   Rhea 23823, 23822; KEGG R00888; MetaNetX MNXR100377

Genes: ETEC_1024, ETEC_0175, ETEC_3023, ETEC_1159, ETEC_4075, ETEC_1158, ETEC_2459, ETEC_1160, ETEC_4066, ETEC_4077, ETEC_0434, ETEC_0090, ETEC_2553, ETEC_2554, ETEC_1392, ETEC_0457, ETEC_0505, ETEC_1837, ETEC_1734, ETEC_4021, ETEC_4071, ETEC_1340, ETEC_2195, ETEC_2194, ETEC_2571, ETEC_4020, ETEC_4235, ETEC_2196, ETEC_2690, ETEC_2192, ETEC_0085, ETEC_3441, ETEC_4072, ETEC_4073, ETEC_4070, ETEC_0083, ETEC_4069, ETEC_4068, ETEC_3454, ETEC_0084, ETEC_0088, ETEC_0086, ETEC_0089, ETEC_4236, ETEC_0908, ETEC_1382, ETEC_3328, ETEC_2172, ETEC_2388